DAXX in cell death
DAXX in cancer: phenomena, processes, mechanisms and regulation. Iqbal Mahmud, et al. Nucleic Acids Res. 2019 Sep 5;47(15):7734-7752. PMC6735914, F3

DAXX in cell death. Several ways in which apoptosis is induced by DAXX are shown. Induction of cell death by interacting with the death domain of Fas and other associated proteins, resulting in the activation of ASK1–JNK cell death signaling (A and B), and by TGFβ signaling, which mediates non-SMAD pathway activation (C). AKT1 blocks a cell death pathway mediated by DAXX through a negative-feedback loop (D). During necrosis in retinal ganglion cells, RIPK3 interacts with and phosphorylates DAXX (E). In the nucleus, DAXX-mediated cell death appears to be mediated by the PML-NBs, presumably by interacting with other proteins within PML-NBs (F). In the nucleus, DAXX can repress the expression of anti-apoptotic genes such as Survivin (BBC3) (G). DAXX activates the ASK1–JNK cascade in the nucleus upon UV exposure (H). DAXX can activate proapoptotic genes, for example, via p53 activation (I). In this case, the localization of DAXX and AXIN in PML-NBs may be important. DAXX seems to potentiate UV-induced apoptosis through modulating the SUMO E3 ligase PIAS1 activity (J). In general, cytoplasmic localization of DAXX has been described as a proapoptotic event, which can be induced by cellular proteins, viral infection and metabolites (e.g., 4-HNE), and blocked by cytoprotective factors (K). DAXX represses the expression of several components of autophagy machinery such as ULK1, DAPK1 and DAPK3, ultimately suppressing autophagic cell death (L). Cellular stresses such as the presence of interferons (IFNs), UV irradiation, and oxidative stress can trigger DAXX-mediated cell death events originated from cell surface receptors or regulation of gene expression in the nucleus.

Candidate Homo sapiens genes, from OCR of the figure and alias matching: TGFBR2, TGFBR1, FAS, FTH1, DAXX, TRAF2, RIPK1, RIPK3, AKT1, DAPK1, ULK1, DAPK3, TRIM21, PML, BCL2, HIPK2, ATRX, DNMT1, PIAS1, FADD
